6-methylsalicylic acid synthase
Rhea reaction RHEA:12240

Enzyme classification: EC 2.3.1.165, 6-methylsalicylic acid synthase
Equation: 3 malonyl-CoA + acetyl-CoA + NADPH + 3 H(+) = 6-methylsalicylate + 3 CO2 + NADP(+) + 4 CoA + H2O
Left side:
- 3 x malonyl-CoA [malonyl-CoA(5−)]: CHEBI:57384; formula C24H33N7O19P3S, charge -5; SMILES CC(C)(COP(=O)([O-])OP(=O)([O-])OC[C@H]1O[C@@H](n2cnc3c(N)ncnc32)[C@H](O)[C@@H]1OP(=O)([O-])[O-])[C@@H](O)C(=O)NCCC(=O)NCCSC(=O)CC(=O)[O-]
- 3 x H(+) [hydron]: CHEBI:15378; formula H, charge 1; SMILES [H+]
- acetyl-CoA [acetyl-CoA(4−)]: CHEBI:57288; formula C23H34N7O17P3S, charge -4; SMILES CC(=O)SCCNC(=O)CCNC(=O)[C@H](O)C(C)(C)COP(=O)([O-])OP(=O)([O-])OC[C@H]1O[C@@H](n2cnc3c(N)ncnc32)[C@H](O)[C@@H]1OP(=O)([O-])[O-]
- NADPH [NADPH(4−)]: CHEBI:57783; formula C21H26N7O17P3, charge -4; SMILES NC(=O)C1=CN([C@@H]2O[C@H](COP(=O)([O-])OP(=O)([O-])OC[C@H]3O[C@@H](n4cnc5c(N)ncnc54)[C@H](OP(=O)([O-])[O-])[C@@H]3O)[C@@H](O)[C@H]2O)C=CC1
Right side:
- 6-methylsalicylate: CHEBI:36658; formula C8H7O3, charge -1; SMILES Cc1cccc(O)c1C(=O)[O-]
- NADP(+) [NADP(3−)]: CHEBI:58349; formula C21H25N7O17P3, charge -3; SMILES NC(=O)c1ccc[n+]([C@@H]2O[C@H](COP(=O)([O-])OP(=O)([O-])OC[C@H]3O[C@@H](n4cnc5c(N)ncnc54)[C@H](OP(=O)([O-])[O-])[C@@H]3O)[C@@H](O)[C@H]2O)c1
- H2O [water]: CHEBI:15377; formula H2O, charge 0; SMILES O
- 3 x CO2 [carbon dioxide]: CHEBI:16526; formula CO2, charge 0; SMILES O=C=O
- 4 x CoA [coenzyme A(4−)]: CHEBI:57287; formula C21H32N7O16P3S, charge -4; SMILES CC(C)(COP(=O)([O-])OP(=O)([O-])OC[C@H]1O[C@@H](n2cnc3c(N)ncnc32)[C@H](O)[C@@H]1OP(=O)([O-])[O-])[C@@H](O)C(=O)NCCC(=O)NCCS
Reaction SMILES (left to right): CC(C)(COP(=O)([O-])OP(=O)([O-])OC[C@H]1O[C@@H](N2C=NC3=C2N=CN=C3N)[C@H](O)[C@@H]1OP(=O)([O-])[O-])[C@@H](O)C(=O)NCCC(=O)NCCSC(=O)CC(=O)[O-].CC(C)(COP(=O)([O-])OP(=O)([O-])OC[C@H]1O[C@@H](N2C=NC3=C2N=CN=C3N)[C@H](O)[C@@H]1OP(=O)([O-])[O-])[C@@H](O)C(=O)NCCC(=O)NCCSC(=O)CC(=O)[O-].CC(C)(COP(=O)([O-])OP(=O)([O-])OC[C@H]1O[C@@H](N2C=NC3=C2N=CN=C3N)[C@H](O)[C@@H]1OP(=O)([O-])[O-])[C@@H](O)C(=O)NCCC(=O)NCCSC(=O)CC(=O)[O-].CC(=O)SCCNC(=O)CCNC(=O)[C@H](O)C(C)(C)COP(=O)([O-])OP(=O)([O-])OC[C@H]1O[C@@H](N2C=NC3=C2N=CN=C3N)[C@H](O)[C@@H]1OP(=O)([O-])[O-].NC(=O)C1=CN([C@@H]2O[C@H](COP(=O)([O-])OP(=O)([O-])OC[C@H]3O[C@@H](N4C=NC5=C4N=CN=C5N)[C@H](OP(=O)([O-])[O-])[C@@H]3O)[C@@H](O)[C@H]2O)C=CC1.[H+].[H+].[H+]>>CC1=CC=CC(O)=C1C(=O)[O-].O=C=O.O=C=O.O=C=O.NC(=O)C1=CC=C[N+]([C@@H]2O[C@H](COP(=O)([O-])OP(=O)([O-])OC[C@H]3O[C@@H](N4C=NC5=C4N=CN=C5N)[C@H](OP(=O)([O-])[O-])[C@@H]3O)[C@@H](O)[C@H]2O)=C1.CC(C)(COP(=O)([O-])OP(=O)([O-])OC[C@H]1O[C@@H](N2C=NC3=C2N=CN=C3N)[C@H](O)[C@@H]1OP(=O)([O-])[O-])[C@@H](O)C(=O)NCCC(=O)NCCS.CC(C)(COP(=O)([O-])OP(=O)([O-])OC[C@H]1O[C@@H](N2C=NC3=C2N=CN=C3N)[C@H](O)[C@@H]1OP(=O)([O-])[O-])[C@@H](O)C(=O)NCCC(=O)NCCS.CC(C)(COP(=O)([O-])OP(=O)([O-])OC[C@H]1O[C@@H](N2C=NC3=C2N=CN=C3N)[C@H](O)[C@@H]1OP(=O)([O-])[O-])[C@@H](O)C(=O)NCCC(=O)NCCS.CC(C)(COP(=O)([O-])OP(=O)([O-])OC[C@H]1O[C@@H](N2C=NC3=C2N=CN=C3N)[C@H](O)[C@@H]1OP(=O)([O-])[O-])[C@@H](O)C(=O)NCCC(=O)NCCS.[H]O[H]
Status: approved, chemically balanced.
Gene Ontology function: GO:0050641 6-methylsalicylic acid synthase activity
Cross-references: MetaCyc 2.3.1.165-RXN; KEGG R07253

Enzymes curated in Swiss-Prot (8 proteins, 8 organisms):
- Arthrobotrys oligospora (strain ATCC 24927 / CBS 115.81 / DSM 1491) (Nematode-trapping fungus) (Didymozoophaga oligospora): AOL_s00215g283, 6-methylsalicylic acid synthase AOL_s00215g283 (G1XU04; physiological direction left-to-right; experimental; PMID:26422178)
- Aspergillus aculeatus (strain ATCC 16872 / CBS 172.66 / WB 5094): acuA, 6-methylsalicylic acid synthase acuA (A0A1L9WN37; physiological direction left-to-right; experimental; PMID:26374386)
- Aspergillus niger (strain ATCC 1015 / CBS 113.46 / FGSC A1144 / LSHB Ac4 / NCTC 3858a / NRRL 328 / USDA 3528.7): yanA, 6-methylsalicylic acid synthase (G3Y419; physiological direction left-to-right; experimental; PMID:24684908)
- Aspergillus terreus (strain NIH 2624 / FGSC A1156): atX, 6-methylsalicylic acid synthase (Q0CJ59; experimental; PMID:17004275, PMID:18412189, PMID:20304931, PMID:9003280)
- Penicillium expansum (Blue mold rot fungus): patK, 6-methylsalicylic acid synthase (A0A075TRC0; experimental; PMID:30680886)
- Penicillium terrestre: macA, 6-methylsalicylic acid synthase (A0A2P1DP91; physiological direction left-to-right; experimental; PMID:28926261)
- Aspergillus clavatus (strain ATCC 1007 / CBS 513.65 / DSM 816 / NCTC 3887 / NRRL 1 / QM 1276 / 107): patK, 6-methylcalicylic acide synthase (A1CFL8; physiological direction left-to-right; curator inference; PMID:19383676)
- Penicillium patulum (Penicillium griseofulvum): 6-methylsalicylic acid synthase (P22367)

Literature: PMID:1471999, PMID:20304931, PMID:1390697, PMID:10935930, PMID:30680886
